L-leucine biosynthesis: steps and enzymes across species

Class: Amino-acid biosynthesis. Curated in 726 organisms.

Sub-pathway: L-leucine from 3-methyl-2-oxobutanoate
Step 1 of 4:
- 2-isopropylmalate synthase (EC 2.3.3.13), 397 proteins: 3-methyl-2-oxobutanoate + acetyl-CoA + H2O = (2S)-2-isopropylmalate + CoA + H(+)
- Probable 2-isopropylmalate synthase (EC 2.3.3.13), 7 proteins: 3-methyl-2-oxobutanoate + acetyl-CoA + H2O = (2S)-2-isopropylmalate + CoA + H(+)
- 2-isopropylmalate synthase 1 (EC 2.3.3.13), 2 proteins: 3-methyl-2-oxobutanoate + acetyl-CoA + H2O = (2S)-2-isopropylmalate + CoA + H(+)
- 2-isopropylmalate synthase 2 (EC 2.3.3.13), 2 proteins: 3-methyl-2-oxobutanoate + acetyl-CoA + H2O = (2S)-2-isopropylmalate + CoA + H(+)
- 2-isopropylmalate synthase 2, mitochondrial (EC 2.3.3.13), 1 protein: 3-methyl-2-oxobutanoate + acetyl-CoA + H2O = (2S)-2-isopropylmalate + CoA + H(+)
- 2-isopropylmalate synthase 1, chloroplastic (EC 2.3.3.13), 1 protein: 3-methyl-2-oxobutanoate + acetyl-CoA + H2O = (2S)-2-isopropylmalate + CoA + H(+)
- 2-isopropylmalate synthase 2, chloroplastic (EC 2.3.3.13), 1 protein: 3-methyl-2-oxobutanoate + acetyl-CoA + H2O = (2S)-2-isopropylmalate + CoA + H(+)
- 2-isopropylmalate synthase A (EC 2.3.3.13), 1 protein: 3-methyl-2-oxobutanoate + acetyl-CoA + H2O = (2S)-2-isopropylmalate + CoA + H(+)
- 2-isopropylmalate synthase B (EC 2.3.3.13), 1 protein: 3-methyl-2-oxobutanoate + acetyl-CoA + H2O = (2S)-2-isopropylmalate + CoA + H(+)
- Putative 2-isopropylmalate synthase (EC 2.3.3.13), 1 protein: 3-methyl-2-oxobutanoate + acetyl-CoA + H2O = (2S)-2-isopropylmalate + CoA + H(+)
Step 2 of 4:
- 3-isopropylmalate dehydratase large subunit (EC 4.2.1.33), 525 proteins: (2R,3S)-3-isopropylmalate = (2S)-2-isopropylmalate
- 3-isopropylmalate dehydratase small subunit (EC 4.2.1.33), 485 proteins: (2R,3S)-3-isopropylmalate = (2S)-2-isopropylmalate
- 3-isopropylmalate dehydratase small subunit 1 (EC 4.2.1.33), 14 proteins: (2R,3S)-3-isopropylmalate = (2S)-2-isopropylmalate
- 3-isopropylmalate dehydratase small subunit 2 (EC 4.2.1.33), 13 proteins: (2R,3S)-3-isopropylmalate = (2S)-2-isopropylmalate
- 3-isopropylmalate dehydratase large subunit 1 (EC 4.2.1.33), 11 proteins: (2R,3S)-3-isopropylmalate = (2S)-2-isopropylmalate
- 3-isopropylmalate dehydratase large subunit 2 (EC 4.2.1.33), 11 proteins: (2R,3S)-3-isopropylmalate = (2S)-2-isopropylmalate
- 3-isopropylmalate dehydratase (EC 4.2.1.33), 9 proteins: (2R,3S)-3-isopropylmalate = (2S)-2-isopropylmalate
- Probable 3-isopropylmalate dehydratase large subunit (EC 4.2.1.33), 3 proteins: (2R,3S)-3-isopropylmalate = (2S)-2-isopropylmalate
- 3-isopropylmalate dehydratase large subunit, chloroplastic (EC 4.2.1.33, 4.2.1.170), 1 protein: (2R,3S)-3-isopropylmalate = (2S)-2-isopropylmalate; a 2-(omega-methylsulfanyl)alkylmalate = a 2-(omega-methylsulfanyl)alkylmaleate + H2O; 2-(3-methylsulfanyl)propylmalate = 2-(2-methylsulfanyl)propylmaleate + H2O; a 3-(omega-methylsulfanyl)alkylmalate = a 2-(omega-methylsulfanyl)alkylmaleate + H2O; 2-(2-methylsulfanyl)ethylmalate = 2-(2-methylsulfanyl)ethylmaleate + H2O; 3-(2-methylsulfanyl)ethylmalate = 2-(2-methylsulfanyl)ethylmaleate + H2O; 3-(3-methylsulfanyl)propylmalate = 2-(2-methylsulfanyl)propylmaleate + H2O
- 3-isopropylmalate dehydratase small subunit 2 (EC 4.2.1.33, 4.2.1.170), 1 protein: (2R,3S)-3-isopropylmalate = (2S)-2-isopropylmalate; a 2-(omega-methylsulfanyl)alkylmalate = a 2-(omega-methylsulfanyl)alkylmaleate + H2O; 2-(3-methylsulfanyl)propylmalate = 2-(2-methylsulfanyl)propylmaleate + H2O; a 3-(omega-methylsulfanyl)alkylmalate = a 2-(omega-methylsulfanyl)alkylmaleate + H2O; 2-(2-methylsulfanyl)ethylmalate = 2-(2-methylsulfanyl)ethylmaleate + H2O; 3-(2-methylsulfanyl)ethylmalate = 2-(2-methylsulfanyl)ethylmaleate + H2O; 3-(3-methylsulfanyl)propylmalate = 2-(2-methylsulfanyl)propylmaleate + H2O
- 3-isopropylmalate dehydratase small subunit 3 (EC 4.2.1.33, 4.2.1.170), 1 protein: (2R,3S)-3-isopropylmalate = (2S)-2-isopropylmalate; a 2-(omega-methylsulfanyl)alkylmalate = a 2-(omega-methylsulfanyl)alkylmaleate + H2O; 2-(3-methylsulfanyl)propylmalate = 2-(2-methylsulfanyl)propylmaleate + H2O; a 3-(omega-methylsulfanyl)alkylmalate = a 2-(omega-methylsulfanyl)alkylmaleate + H2O; 2-(2-methylsulfanyl)ethylmalate = 2-(2-methylsulfanyl)ethylmaleate + H2O; 3-(2-methylsulfanyl)ethylmalate = 2-(2-methylsulfanyl)ethylmaleate + H2O; 3-(3-methylsulfanyl)propylmalate = 2-(2-methylsulfanyl)propylmaleate + H2O
- Isopropylmalate/citramalate isomerase large subunit (EC 4.2.1.33, 4.2.1.35, 4.2.1.31), 1 protein: (2R,3S)-3-isopropylmalate = (2S)-2-isopropylmalate; (3R)-citramalate = 2-methylmaleate + H2O; 2-methylmaleate + H2O = (2R,3S)-3-methylmalate; (R)-malate = maleate + H2O
- Isopropylmalate/citramalate isomerase small subunit (EC 4.2.1.33, 4.2.1.35, 4.2.1.31), 1 protein: (2R,3S)-3-isopropylmalate = (2S)-2-isopropylmalate; (3R)-citramalate = 2-methylmaleate + H2O; 2-methylmaleate + H2O = (2R,3S)-3-methylmalate; (R)-malate = maleate + H2O
- Putative 3-isopropylmalate dehydratase small subunit (EC 4.2.1.33), 1 protein: (2R,3S)-3-isopropylmalate = (2S)-2-isopropylmalate
Step 3 of 4:
- 3-isopropylmalate dehydrogenase (EC 1.1.1.85), 288 proteins: (2R,3S)-3-isopropylmalate + NAD(+) = 4-methyl-2-oxopentanoate + CO2 + NADH
- 3-isopropylmalate dehydrogenase 1 (EC 1.1.1.85), 3 proteins: (2R,3S)-3-isopropylmalate + NAD(+) = 4-methyl-2-oxopentanoate + CO2 + NADH
- 3-isopropylmalate dehydrogenase 2 (EC 1.1.1.85), 3 proteins: (2R,3S)-3-isopropylmalate + NAD(+) = 4-methyl-2-oxopentanoate + CO2 + NADH
- 3-isopropylmalate dehydrogenase, chloroplastic (EC 1.1.1.85), 2 proteins: (2R,3S)-3-isopropylmalate + NAD(+) = 4-methyl-2-oxopentanoate + CO2 + NADH
- 3-isopropylmalate dehydrogenase AMT6 (EC 1.1.1.85), 1 protein: (2R,3S)-3-isopropylmalate + NAD(+) = 4-methyl-2-oxopentanoate + CO2 + NADH
- 3-isopropylmalate dehydrogenase 1, chloroplastic (EC 1.1.1.85), 1 protein: (2R,3S)-3-isopropylmalate + NAD(+) = 4-methyl-2-oxopentanoate + CO2 + NADH
- 3-isopropylmalate dehydrogenase 2, chloroplastic (EC 1.1.1.85), 1 protein: (2R,3S)-3-isopropylmalate + NAD(+) = 4-methyl-2-oxopentanoate + CO2 + NADH
- 3-isopropylmalate dehydrogenase 3, chloroplastic (EC 1.1.1.85), 1 protein: (2R,3S)-3-isopropylmalate + NAD(+) = 4-methyl-2-oxopentanoate + CO2 + NADH
- 3-isopropylmalate/3-methylmalate dehydrogenase (EC 1.1.1.85, 1.1.1.n5, 1.1.1.83), 1 protein: (2R,3S)-3-isopropylmalate + NAD(+) = 4-methyl-2-oxopentanoate + CO2 + NADH; (2R,3S)-3-methylmalate + NAD(+) = 2-oxobutanoate + CO2 + NADH; (R)-malate + NAD(+) = pyruvate + CO2 + NADH
- 3-isopropylmalate dehydrogenase A (EC 1.1.1.85), 1 protein: (2R,3S)-3-isopropylmalate + NAD(+) = 4-methyl-2-oxopentanoate + CO2 + NADH
- 3-isopropylmalate dehydrogenase B (EC 1.1.1.85), 1 protein: (2R,3S)-3-isopropylmalate + NAD(+) = 4-methyl-2-oxopentanoate + CO2 + NADH
Step 4 of 4:
- Probable branched-chain-amino-acid aminotransferase (EC 2.6.1.42), 18 proteins: L-leucine + 2-oxoglutarate = 4-methyl-2-oxopentanoate + L-glutamate; L-isoleucine + 2-oxoglutarate = (S)-3-methyl-2-oxopentanoate + L-glutamate; L-valine + 2-oxoglutarate = 3-methyl-2-oxobutanoate + L-glutamate
- Branched-chain-amino-acid aminotransferase (EC 2.6.1.42), 12 proteins: L-leucine + 2-oxoglutarate = 4-methyl-2-oxopentanoate + L-glutamate; L-isoleucine + 2-oxoglutarate = (S)-3-methyl-2-oxopentanoate + L-glutamate; L-valine + 2-oxoglutarate = 3-methyl-2-oxobutanoate + L-glutamate
- Putative branched-chain-amino-acid aminotransferase (EC 2.6.1.42), 3 proteins: L-leucine + 2-oxoglutarate = 4-methyl-2-oxopentanoate + L-glutamate; L-isoleucine + 2-oxoglutarate = (S)-3-methyl-2-oxopentanoate + L-glutamate; L-valine + 2-oxoglutarate = 3-methyl-2-oxobutanoate + L-glutamate
- Branched-chain-amino-acid aminotransferase, mitochondrial (EC 2.6.1.42), 1 protein: L-leucine + 2-oxoglutarate = 4-methyl-2-oxopentanoate + L-glutamate; L-isoleucine + 2-oxoglutarate = (S)-3-methyl-2-oxopentanoate + L-glutamate; L-valine + 2-oxoglutarate = 3-methyl-2-oxobutanoate + L-glutamate; a 2-oxocarboxylate + L-methionine = 4-methylsulfanyl-2-oxobutanoate + an L-alpha-amino acid
- Branched-chain-amino-acid aminotransferase, cytosolic (EC 2.6.1.42), 1 protein: L-leucine + 2-oxoglutarate = 4-methyl-2-oxopentanoate + L-glutamate; L-isoleucine + 2-oxoglutarate = (S)-3-methyl-2-oxopentanoate + L-glutamate; L-valine + 2-oxoglutarate = 3-methyl-2-oxobutanoate + L-glutamate; a 2-oxocarboxylate + L-methionine = 4-methylsulfanyl-2-oxobutanoate + an L-alpha-amino acid
- Branched-chain amino acid aminotransferase 1, mitochondrial (EC 2.6.1.42), 1 protein: L-isoleucine + 2-oxoglutarate = (S)-3-methyl-2-oxopentanoate + L-glutamate; L-leucine + 2-oxoglutarate = 4-methyl-2-oxopentanoate + L-glutamate; L-valine + 2-oxoglutarate = 3-methyl-2-oxobutanoate + L-glutamate
- Branched-chain amino acid aminotransferase 2, chloroplastic (EC 2.6.1.42), 1 protein: L-isoleucine + 2-oxoglutarate = (S)-3-methyl-2-oxopentanoate + L-glutamate; L-leucine + 2-oxoglutarate = 4-methyl-2-oxopentanoate + L-glutamate; L-valine + 2-oxoglutarate = 3-methyl-2-oxobutanoate + L-glutamate
- Branched-chain-amino-acid aminotransferase 2, chloroplastic (EC 2.6.1.42), 1 protein: L-leucine + 2-oxoglutarate = 4-methyl-2-oxopentanoate + L-glutamate; L-isoleucine + 2-oxoglutarate = (S)-3-methyl-2-oxopentanoate + L-glutamate; L-valine + 2-oxoglutarate = 3-methyl-2-oxobutanoate + L-glutamate
- Branched-chain-amino-acid aminotransferase 3, chloroplastic (EC 2.6.1.42, 2.6.1.88), 1 protein: L-leucine + 2-oxoglutarate = 4-methyl-2-oxopentanoate + L-glutamate; L-isoleucine + 2-oxoglutarate = (S)-3-methyl-2-oxopentanoate + L-glutamate; L-valine + 2-oxoglutarate = 3-methyl-2-oxobutanoate + L-glutamate; a 2-oxocarboxylate + L-methionine = 4-methylsulfanyl-2-oxobutanoate + an L-alpha-amino acid
- Branched-chain-amino-acid aminotransferase 5, chloroplastic (EC 2.6.1.42), 1 protein: L-leucine + 2-oxoglutarate = 4-methyl-2-oxopentanoate + L-glutamate; L-isoleucine + 2-oxoglutarate = (S)-3-methyl-2-oxopentanoate + L-glutamate; L-valine + 2-oxoglutarate = 3-methyl-2-oxobutanoate + L-glutamate
- Branched-chain-amino-acid aminotransferase 6 (EC 2.6.1.42), 1 protein: L-leucine + 2-oxoglutarate = 4-methyl-2-oxopentanoate + L-glutamate; L-isoleucine + 2-oxoglutarate = (S)-3-methyl-2-oxopentanoate + L-glutamate; L-valine + 2-oxoglutarate = 3-methyl-2-oxobutanoate + L-glutamate
- Branched-chain-amino-acid transaminase 1 (EC 2.6.1.42), 1 protein: L-leucine + 2-oxoglutarate = 4-methyl-2-oxopentanoate + L-glutamate; L-isoleucine + 2-oxoglutarate = (S)-3-methyl-2-oxopentanoate + L-glutamate; L-valine + 2-oxoglutarate = 3-methyl-2-oxobutanoate + L-glutamate
- Branched-chain-amino-acid aminotransferase 2 (EC 2.6.1.42), 1 protein: L-leucine + 2-oxoglutarate = 4-methyl-2-oxopentanoate + L-glutamate; L-isoleucine + 2-oxoglutarate = (S)-3-methyl-2-oxopentanoate + L-glutamate; L-valine + 2-oxoglutarate = 3-methyl-2-oxobutanoate + L-glutamate
